Olopatadine Hydrochloride
Homo sapiens, Comparative Toxicogenomics Database, MeSH D000069605

Olopatadine Hydrochloride binds to protein:
- HRH1 (PMID 9433371)

Effects on cell and tissue processes:
- Olopatadine Hydrochloride results in increased apoptotic process, in Basophils (PMID 18534089)
- Olopatadine Hydrochloride results in decreased histamine secretion mediated by immunoglobulin, in Conjunctiva, Mast Cells, Cells, Cultured (PMID 8951675, 9433371)
- Olopatadine Hydrochloride results in decreased regulation of mitochondrial membrane potential, in Basophils (PMID 18534089)
